Curated chemical-gene interactions, Comparative Toxicogenomics Database (part 12 of 12)
Organism: Homo sapiens

- [the compound results in increased abundance of Air Pollutants] which results in increased expression of WDR13 mRNA (PMID 38245732)
- [the compound results in increased abundance of Air Pollutants] which results in decreased expression of WDR18 mRNA (PMID 38245732)
- [the compound results in increased abundance of Air Pollutants] which results in decreased expression of WDR26 mRNA (PMID 38245732)
- [the compound results in increased abundance of Air Pollutants] which results in increased expression of WDR38 mRNA (PMID 38245732)
- [the compound results in increased abundance of Air Pollutants] which results in increased expression of WDR49 mRNA (PMID 38245732)
- [the compound results in increased abundance of Air Pollutants] which results in increased expression of WDR54 mRNA (PMID 38245732)
- [the compound results in increased abundance of Air Pollutants] which results in increased expression of WDR86-AS1 mRNA (PMID 38245732)
- [the compound results in increased abundance of Air Pollutants] which results in increased expression of WDR90 mRNA (PMID 38245732)
- [[Coal results in increased abundance of the compound] which results in increased abundance of Air Pollutants] which results in decreased expression of WEE1 mRNA (PMID 26468118)
- [the compound results in increased abundance of Air Pollutants] which results in decreased expression of WFDC2 mRNA (PMID 38245732)
- [the compound results in increased abundance of Air Pollutants] which results in increased expression of WFDC3 mRNA (PMID 38245732)
- [the compound results in increased abundance of Air Pollutants] which results in decreased expression of WNK2 mRNA (PMID 38245732)
- [the compound results in increased abundance of Air Pollutants] which results in decreased expression of WNT5A mRNA (PMID 38245732)
- [[Coal results in increased abundance of the compound] which results in increased abundance of Air Pollutants] which results in increased expression of WNT5B mRNA (PMID 26468118)
- [the compound results in increased abundance of Air Pollutants] which results in decreased expression of WNT7A mRNA (PMID 38245732)
- [the compound results in increased abundance of Air Pollutants] which results in increased expression of WRAP53 mRNA (PMID 38245732)
- [the compound results in increased abundance of Air Pollutants] which results in increased expression of WRNIP1 mRNA (PMID 38245732)
- [[Coal results in increased abundance of the compound] which results in increased abundance of Air Pollutants] which results in increased expression of WWC2-AS2 mRNA (PMID 26468118)
- XPC gene SNP affects the susceptibility to the compound (PMID 20106949)
- [[Coal results in increased abundance of the compound] which results in increased abundance of Air Pollutants] which results in decreased expression of XPO1 mRNA (PMID 26468118)
- [the compound results in increased abundance of Air Pollutants] which results in decreased expression of YAE1 mRNA (PMID 38245732)
- [[Coal results in increased abundance of the compound] which results in increased abundance of Air Pollutants] which results in decreased expression of YAF2 mRNA (PMID 26468118)
- [[Coal results in increased abundance of the compound] which results in increased abundance of Air Pollutants] which results in increased expression of YIF1B mRNA (PMID 26468118)
- Decitabine inhibits the reaction [the compound results in decreased expression of YPEL2 mRNA] (PMID 21095227)
- [the compound results in increased abundance of Air Pollutants] which results in decreased expression of YPEL2 mRNA (PMID 38245732)
- [the compound results in increased abundance of Air Pollutants] which results in decreased expression of YWHAG mRNA (PMID 38245732)
- [the compound results in increased abundance of Air Pollutants] which results in increased expression of YWHAH mRNA (PMID 38245732)
- [the compound results in increased abundance of Air Pollutants] which results in increased expression of ZBBX mRNA (PMID 38245732)
- [the compound results in increased abundance of Air Pollutants] which results in increased expression of ZBED5-AS1 mRNA (PMID 38245732)
- [[Coal results in increased abundance of the compound] which results in increased abundance of Air Pollutants] which results in decreased expression of ZBTB1 mRNA (PMID 26468118)
- [the compound results in increased abundance of Air Pollutants] which results in increased expression of ZC2HC1A mRNA (PMID 38245732)
- [the compound results in increased abundance of Air Pollutants] which results in increased expression of ZDHHC1 mRNA (PMID 38245732)
- [the compound results in increased abundance of Air Pollutants] which results in decreased expression of ZFAND1 mRNA (PMID 38245732)
- [the compound results in increased abundance of Air Pollutants] which results in decreased expression of ZFAS1 mRNA (PMID 38245732)
- [[Coal results in increased abundance of the compound] which results in increased abundance of Air Pollutants] which results in decreased expression of ZFP14 mRNA (PMID 26468118)
- [the compound results in increased abundance of Air Pollutants] which results in increased expression of ZFYVE27 mRNA (PMID 38245732)
- Decitabine inhibits the reaction [the compound results in decreased expression of ZFYVE28 mRNA] (PMID 21095227)
- [[Coal results in increased abundance of the compound] which results in increased abundance of Air Pollutants] which results in decreased expression of ZFYVE9 mRNA (PMID 26468118)
- [the compound results in increased abundance of Air Pollutants] which results in increased expression of ZMYND10 mRNA (PMID 38245732)
- [the compound results in increased abundance of Air Pollutants] which results in increased expression of ZMYND12 mRNA (PMID 38245732)
- [[Coal results in increased abundance of the compound] which results in increased abundance of Air Pollutants] which results in decreased expression of ZNF134 mRNA (PMID 26468118)
- [[Coal results in increased abundance of the compound] which results in increased abundance of Air Pollutants] which results in decreased expression of ZNF138 mRNA (PMID 26468118)
- [[Coal results in increased abundance of the compound] which results in increased abundance of Air Pollutants] which results in increased expression of ZNF142 mRNA (PMID 26468118)
- [[Coal results in increased abundance of the compound] which results in increased abundance of Air Pollutants] which results in decreased expression of ZNF146 mRNA (PMID 26468118)
- [the compound results in increased abundance of Air Pollutants] which results in decreased expression of ZNF223 mRNA (PMID 38245732)
- [[Coal results in increased abundance of the compound] which results in increased abundance of Air Pollutants] which results in decreased expression of ZNF225 mRNA (PMID 26468118)
- [[Coal results in increased abundance of the compound] which results in increased abundance of Air Pollutants] which results in increased expression of ZNF239 mRNA (PMID 26468118)
- [[Coal results in increased abundance of the compound] which results in increased abundance of Air Pollutants] which results in decreased expression of ZNF24 mRNA (PMID 26468118)
- [the compound results in increased abundance of Air Pollutants] which results in decreased expression of ZNF268 mRNA (PMID 38245732)
- [[Coal results in increased abundance of the compound] which results in increased abundance of Air Pollutants] which results in decreased expression of ZNF271 mRNA (PMID 26468118)
- [[Coal results in increased abundance of the compound] which results in increased abundance of Air Pollutants] which results in decreased expression of ZNF273 mRNA (PMID 26468118)
- [the compound results in increased abundance of Air Pollutants] which results in increased expression of ZNF295-AS1 mRNA (PMID 38245732)
- [[Coal results in increased abundance of the compound] which results in increased abundance of Air Pollutants] which results in decreased expression of ZNF33B mRNA (PMID 26468118)
- [the compound results in increased abundance of Air Pollutants] which results in decreased expression of ZNF345 mRNA (PMID 38245732)
- [the compound results in increased abundance of Air Pollutants] which results in decreased expression of ZNF347 mRNA (PMID 38245732)
- [[Coal results in increased abundance of the compound] which results in increased abundance of Air Pollutants] which results in decreased expression of ZNF35 mRNA (PMID 26468118)
- Decitabine inhibits the reaction [the compound results in decreased expression of ZNF382 mRNA] (PMID 21095227)
- Decitabine inhibits the reaction [the compound results in decreased expression of ZNF385B mRNA] (PMID 21095227)
- Decitabine inhibits the reaction [the compound results in decreased expression of ZNF415 mRNA] (PMID 21095227)
- [[Coal results in increased abundance of the compound] which results in increased abundance of Air Pollutants] which results in decreased expression of ZNF416 mRNA (PMID 26468118)
- [[Coal results in increased abundance of the compound] which results in increased abundance of Air Pollutants] which results in decreased expression of ZNF430 mRNA (PMID 26468118)
- [[Coal results in increased abundance of the compound] which results in increased abundance of Air Pollutants] which results in decreased expression of ZNF44 mRNA (PMID 26468118)
- [the compound results in increased abundance of Air Pollutants] which results in increased expression of ZNF474 mRNA (PMID 38245732)
- [[Coal results in increased abundance of the compound] which results in increased abundance of Air Pollutants] which results in decreased expression of ZNF493 mRNA (PMID 26468118)
- Decitabine inhibits the reaction [the compound results in decreased expression of ZNF496 mRNA] (PMID 21095227)
- [the compound results in increased abundance of Air Pollutants] which results in increased expression of ZNF512 mRNA (PMID 38245732)
- [the compound results in increased abundance of Air Pollutants] which results in increased expression of ZNF516 mRNA (PMID 38245732)
- [[Coal results in increased abundance of the compound] which results in increased abundance of Air Pollutants] which results in decreased expression of ZNF548 mRNA (PMID 26468118)
- [[Coal results in increased abundance of the compound] which results in increased abundance of Air Pollutants] which results in decreased expression of ZNF567 mRNA (PMID 26468118)
- [the compound results in increased abundance of Air Pollutants] which results in increased expression of ZNF584 mRNA (PMID 38245732)
- [[Coal results in increased abundance of the compound] which results in increased abundance of Air Pollutants] which results in decreased expression of ZNF585A mRNA (PMID 26468118)
- [the compound results in increased abundance of Air Pollutants] which results in decreased expression of ZNF585A mRNA (PMID 38245732)
- [the compound results in increased abundance of Air Pollutants] which results in decreased expression of ZNF594 mRNA (PMID 38245732)
- [the compound results in increased abundance of Air Pollutants] which results in increased expression of ZNF599 mRNA (PMID 38245732)
- [[Coal results in increased abundance of the compound] which results in increased abundance of Air Pollutants] which results in decreased expression of ZNF624 mRNA (PMID 26468118)
- [the compound results in increased abundance of Air Pollutants] which affects the expression of ZNF627 mRNA (PMID 38245732)
- [[Coal results in increased abundance of the compound] which results in increased abundance of Air Pollutants] which results in decreased expression of ZNF644 mRNA (PMID 26468118)
- [[Coal results in increased abundance of the compound] which results in increased abundance of Air Pollutants] which results in decreased expression of ZNF649 mRNA (PMID 26468118)
- [[Coal results in increased abundance of the compound] which results in increased abundance of Air Pollutants] which results in decreased expression of ZNF675 mRNA (PMID 26468118)
- [the compound results in increased abundance of Air Pollutants] which results in decreased expression of ZNF70 mRNA (PMID 38245732)
- [[Coal results in increased abundance of the compound] which results in increased abundance of Air Pollutants] which results in decreased expression of ZNF714 mRNA (PMID 26468118)
- [the compound results in increased abundance of Air Pollutants] which results in increased expression of ZNF746 mRNA (PMID 38245732)
- [the compound results in increased abundance of Air Pollutants] which results in increased expression of ZNF763 mRNA (PMID 38245732)
- [the compound results in increased abundance of Air Pollutants] which results in increased expression of ZNF775 mRNA (PMID 38245732)
- [[Coal results in increased abundance of the compound] which results in increased abundance of Air Pollutants] which results in decreased expression of ZNF780A mRNA (PMID 26468118)
- [[Coal results in increased abundance of the compound] which results in increased abundance of Air Pollutants] which results in decreased expression of ZNF791 mRNA (PMID 26468118)
- [[Coal results in increased abundance of the compound] which results in increased abundance of Air Pollutants] which results in decreased expression of ZNF805 mRNA (PMID 26468118)
- [the compound results in increased abundance of Air Pollutants] which results in decreased expression of ZNF827 mRNA (PMID 38245732)
- [[Coal results in increased abundance of the compound] which results in increased abundance of Air Pollutants] which results in decreased expression of ZNF845 mRNA (PMID 26468118)
- [the compound results in increased abundance of Air Pollutants] which results in decreased expression of ZNF8-DT mRNA (PMID 38245732)
- [[Coal results in increased abundance of the compound] which results in increased abundance of Air Pollutants] which results in decreased expression of ZNF91 mRNA (PMID 26468118)
- [[Coal results in increased abundance of the compound] which results in increased abundance of Air Pollutants] which results in decreased expression of ZNF92 mRNA (PMID 26468118)
- [the compound results in increased abundance of Air Pollutants] which results in increased expression of ZNG1C mRNA (PMID 38245732)
- [the compound results in increased abundance of Air Pollutants] which results in increased expression of ZNHIT2 mRNA (PMID 38245732)
- [the compound results in increased abundance of Air Pollutants] which results in decreased expression of ZP3 mRNA (PMID 38245732)
- [[Coal results in increased abundance of the compound] which results in increased abundance of Air Pollutants] which results in decreased expression of ZRANB2 mRNA (PMID 26468118)
- [the compound results in increased abundance of Air Pollutants] which results in decreased expression of ZZZ3 mRNA (PMID 38245732)

Effects on cell and tissue processes:
- 1,2-bis(2-aminophenoxy)ethane N,N,N',N'-tetraacetic acid acetoxymethyl ester inhibits the reaction [the compound analog affects actin cytoskeleton organization], in Endothelial Cells, Cell Line (PMID 25758670)
- Acetylcysteine inhibits the reaction [the compound analog affects actin cytoskeleton organization], in Endothelial Cells, Cell Line (PMID 25758670)
- alpha-Tocopherol inhibits the reaction [the compound analog affects actin cytoskeleton organization], in Endothelial Cells, Cell Line (PMID 25758670)
- Ascorbic Acid inhibits the reaction [the compound analog affects actin cytoskeleton organization], in Endothelial Cells, Cell Line (PMID 25758670)
- Egtazic Acid inhibits the reaction [the compound analog affects actin cytoskeleton organization], in Endothelial Cells, Cell Line (PMID 25758670)
- Glutathione inhibits the reaction [the compound analog affects actin cytoskeleton organization], in Endothelial Cells, Cell Line (PMID 25758670)
- MRS 1845 inhibits the reaction [the compound analog affects actin cytoskeleton organization], in Endothelial Cells, Cell Line (PMID 25758670)
- pimagedine inhibits the reaction [the compound analog affects actin cytoskeleton organization], in Endothelial Cells, Cell Line (PMID 25758670)
- the compound analog affects actin cytoskeleton organization, in Endothelial Cells, Cell Line (PMID 25758670)
- Thioctic Acid inhibits the reaction [the compound analog affects actin cytoskeleton organization], in Endothelial Cells, Cell Line (PMID 25758670)
- pifithrin inhibits the reaction [the compound analog results in increased apoptotic DNA fragmentation], in Lung, Epithelial Cells, Cell Line (PMID 23665932)
- the compound analog results in increased apoptotic DNA fragmentation, in Lung, Epithelial Cells, Cell Line (PMID 23665932)
- pifithrin inhibits the reaction [the compound analog results in increased apoptotic process], in Lung, Epithelial Cells, Cell Line (PMID 23665932)
- the compound analog results in increased apoptotic process, in Lung, Epithelial Cells, Cell Line (PMID 23665932)
- 3-aminobenzamide inhibits the reaction [the compound analog results in increased cell death], in Lung, Cell Line, Tumor (PMID 11217149)
- the compound analog results in increased cell death, in Lung, Cell Line, Tumor (PMID 11217149)
- HOTAIR mutant form inhibits the reaction [the compound analog results in increased cell migration], in Bronchi, Epithelial Cells, Cell Line, Transformed (PMID 25447409)
- the compound analog results in increased cell migration, in Bronchi, Epithelial Cells, Cell Line, Transformed (PMID 25447409)
- HOTAIR mutant form inhibits the reaction [the compound analog results in increased cell population proliferation], in Bronchi, Epithelial Cells, Cell Line, Transformed (PMID 25447409)
- the compound analog results in increased cell population proliferation, in Breast, Cell Line, Transformed (PMID 24467951)
- the compound analog results in increased cell population proliferation, in Bronchi, Epithelial Cells, Cell Line, Transformed (PMID 25447409)
- the compound affects DNA repair, in Cell Line (PMID 23670201)
- Acetylcysteine inhibits the reaction [the compound analog results in decreased glutathione biosynthetic process], in Lung, Cell Line (PMID 28108387)
- Selegiline inhibits the reaction [the compound analog results in decreased glutathione biosynthetic process], in Lung, Cell Line (PMID 28108387)
- the compound analog results in decreased glutathione biosynthetic process, in Lung, Cell Line (PMID 28108387)
- EZH2 mutant form inhibits the reaction [[the compound analog results in increased H3K27me3 modified histone binding] which binds to CDKN1A promoter], in Lung, Epithelial Cells, Cell Line, Transformed (PMID 26506537)
- HOTAIR mutant form inhibits the reaction [[the compound analog results in increased H3K27me3 modified histone binding] which binds to CDKN1A promoter], in Lung, Epithelial Cells, Cell Line, Transformed (PMID 26506537)
- the compound analog results in increased H3K27me3 modified histone binding, in Lung, Epithelial Cells, Cell Line, Transformed (PMID 26506537)
- [the compound analog results in increased H3K27me3 modified histone binding] which binds to CDKN1A promoter, in Lung, Epithelial Cells, Cell Line, Transformed (PMID 26506537)
- the compound results in decreased head development, in Head (PMID 26967367)
- 3-deazaneplanocin analog inhibits the reaction [the compound results in increased histone H3-K27 trimethylation], in Bronchi, Epithelial Cells, Cell Line, Transformed (PMID 25526925)
- EZH2 mutant form inhibits the reaction [HOTAIR mRNA promotes the reaction [the compound analog results in increased histone H3-K27 trimethylation]], in Lung, Epithelial Cells, Cell Line, Transformed (PMID 26506537)
- EZH2 mutant form inhibits the reaction [the compound analog results in increased histone H3-K27 trimethylation], in Bronchi, Epithelial Cells, Cell Line, Transformed (PMID 25526925)
- EZH2 mutant form inhibits the reaction [the compound analog results in increased histone H3-K27 trimethylation], in Lung, Epithelial Cells, Cell Line, Transformed (PMID 26506537)
- HOTAIR mRNA promotes the reaction [the compound analog results in increased histone H3-K27 trimethylation], in Lung, Epithelial Cells, Cell Line, Transformed (PMID 26506537)
- the compound analog results in increased histone H3-K27 trimethylation, in Bronchi, Epithelial Cells, Cell Line, Transformed (PMID 25526925)
- the compound analog results in increased histone H3-K27 trimethylation, in Lung, Epithelial Cells, Cell Line, Transformed (PMID 26506537)
- beta Carotene inhibits the reaction [the compound results in increased membrane lipid catabolic process] (PMID 10802218)
- the compound promotes the reaction [Hydrogen Peroxide results in increased membrane lipid catabolic process], in Erythrocytes (PMID 8074069)
- the compound results in increased membrane lipid catabolic process (PMID 10802218, 2352340)
- the compound results in increased membrane lipid catabolic process, in Plasma (PMID 8083579)
- Vitamin E inhibits the reaction [the compound promotes the reaction [Hydrogen Peroxide results in increased membrane lipid catabolic process]], in Erythrocytes (PMID 8074069)
- Vitamin E inhibits the reaction [the compound results in increased membrane lipid catabolic process] (PMID 10802218, 2352340)
- the compound results in increased micronucleus organization, in Epithelial Cells (PMID 22400801)
- EZH2 mutant form inhibits the reaction [HOTAIR mRNA promotes the reaction [the compound analog affects mitotic cell cycle]], in Lung, Epithelial Cells, Cell Line, Transformed (PMID 26506537)
- HOTAIR mRNA promotes the reaction [the compound analog affects mitotic cell cycle], in Lung, Epithelial Cells, Cell Line, Transformed (PMID 26506537)
- HOTAIR mutant form inhibits the reaction [the compound analog affects mitotic cell cycle], in Lung, Epithelial Cells, Cell Line, Transformed (PMID 26506537)
- the compound analog affects mitotic cell cycle, in Lung, Epithelial Cells, Cell Line, Transformed (PMID 26506537)
- SIRT4 protein inhibits the reaction [the compound analog results in increased negative regulation of mitotic cell cycle], in Lung, Microvessels, Endothelial Cells, Cells, Cultured (PMID 24603126)
- the compound analog results in increased negative regulation of mitotic cell cycle, in Lung, Microvessels, Endothelial Cells, Cells, Cultured (PMID 24603126)
- SULT1A1 gene SNP affects the reaction [[[Coal results in increased abundance of the compound] which results in increased abundance of Air Pollutants] which results in decreased neural tube development], in Fetus, Neural Tube (PMID 24307569)
- the compound results in increased positive regulation of calcium ion import across plasma membrane, in A549 Cells (PMID 29658714)
- [TRPA1 protein results in increased susceptibility to the compound] which results in increased positive regulation of calcium ion import across plasma membrane, in HEK293 Cells (PMID 29658714)
- [TRPV3 protein results in increased susceptibility to the compound] which results in increased positive regulation of calcium ion import across plasma membrane, in HEK293 Cells (PMID 29658714)
- [Membrane Transport Modulators results in decreased activity of TRPV3 protein] inhibits the reaction [the compound results in increased positive regulation of cell death], in Bronchi, Epithelial Cells, Cell Line (PMID 29658714)
- the compound results in increased positive regulation of cell death, in Bronchi, Epithelial Cells, Cell Line (PMID 29658714)
- TRPV3 protein promotes the reaction [the compound results in increased positive regulation of cell death], in Bronchi, Epithelial Cells, Cell Line (PMID 29658714)
- the compound inhibits the reaction [Poly I-C results in increased positive regulation of cytokine production], in HEK293 Cells (PMID 28572013)
- the compound affects positive regulation of cytokine production involved in inflammatory response, in Blood, Monocytes, Cell Line, Tumor (PMID 23670201)
- the compound affects positive regulation of cytokine production involved in inflammatory response, in Lung, Epithelial Cells, Cell Line (PMID 23670201)
- the compound results in increased positive regulation of DNA-binding transcription factor activity, in Bronchi, Epithelial Cells, Cell Line (PMID 28572013)
- the compound results in increased positive regulation of DNA-binding transcription factor activity, in Bronchioles, Epithelial Cells, Cells, Cultured (PMID 27836898)
- Cytochalasin D inhibits the reaction [the compound affects positive regulation of interleukin-8 production], in Blood, Monocytes, Cell Line, Tumor (PMID 23670201)
- Cytochalasin D inhibits the reaction [the compound affects positive regulation of interleukin-8 production], in Lung, Epithelial Cells, Cell Line (PMID 23670201)
- SB 203580 inhibits the reaction [the compound affects positive regulation of interleukin-8 production], in Blood, Monocytes, Cell Line, Tumor (PMID 23670201)
- SB 203580 inhibits the reaction [the compound affects positive regulation of interleukin-8 production], in Lung, Epithelial Cells, Cell Line (PMID 23670201)
- the compound affects positive regulation of interleukin-8 production, in Blood, Monocytes, Cell Line, Tumor (PMID 23670201)
- the compound affects positive regulation of interleukin-8 production, in Lung, Epithelial Cells, Cell Line (PMID 23670201)
- the compound results in increased positive regulation of JNK cascade, in Bronchioles, Epithelial Cells, Cells, Cultured (PMID 28572013)
- the compound results in decreased positive regulation of NF-kappaB transcription factor activity, in Bronchioles, Epithelial Cells, Cells, Cultured (PMID 28572013)
- Deferoxamine inhibits the reaction [the compound results in increased reactive oxygen species biosynthetic process], in Lung, Cell Line (PMID 26838041)
- Selegiline inhibits the reaction [the compound analog results in increased reactive oxygen species biosynthetic process], in Lung, Cell Line (PMID 28108387)
- the compound analog results in increased reactive oxygen species biosynthetic process, in Lung, Cell Line (PMID 28108387)
- the compound results in increased reactive oxygen species biosynthetic process, in Lung, Cell Line (PMID 26838041)
- the compound analog results in increased reactive oxygen species metabolic process, in Lung, Epithelial Cells, Cell Line (PMID 23665932)
- [the compound results in increased abundance of Air Pollutants] which results in increased reactive oxygen species metabolic process, in Bronchi, Epithelial Cells, Cells, Cultured (PMID 38245732)
- [[the compound results in increased abundance of Air Pollutants] which results in increased reactive oxygen species metabolic process] which results in increased abundance of Reactive Oxygen Species, in Bronchi, Epithelial Cells, Cells, Cultured (PMID 38245732)
- the compound results in increased regulation of blood pressure, in Cardiovascular System (PMID 1528938)
- 1,2-bis(2-aminophenoxy)ethane N,N,N',N'-tetraacetic acid acetoxymethyl ester inhibits the reaction [the compound analog affects regulation of calcium ion transport], in Endothelial Cells, Cell Line (PMID 25758670)
- 1-(6-((3-methoxyestra-1,3,5(10)-trien-17-yl)amino)hexyl)-1H-pyrrole-2,5-dione inhibits the reaction [the compound analog affects regulation of calcium ion transport], in Endothelial Cells, Cell Line (PMID 25758670)
- Acetylcysteine inhibits the reaction [the compound analog affects regulation of calcium ion transport], in Endothelial Cells, Cell Line (PMID 25758670)
- alpha-Tocopherol inhibits the reaction [the compound analog affects regulation of calcium ion transport], in Endothelial Cells, Cell Line (PMID 25758670)
- Ascorbic Acid inhibits the reaction [the compound analog affects regulation of calcium ion transport], in Endothelial Cells, Cell Line (PMID 25758670)
- bisindolylmaleimide I inhibits the reaction [the compound analog affects regulation of calcium ion transport], in Endothelial Cells, Cell Line (PMID 25758670)
- Egtazic Acid inhibits the reaction [the compound analog affects regulation of calcium ion transport], in Endothelial Cells, Cell Line (PMID 25758670)
- Glutathione inhibits the reaction [the compound analog affects regulation of calcium ion transport], in Endothelial Cells, Cell Line (PMID 25758670)
- MRS 1845 inhibits the reaction [the compound analog affects regulation of calcium ion transport], in Endothelial Cells, Cell Line (PMID 25758670)
- pimagedine inhibits the reaction [the compound analog affects regulation of calcium ion transport], in Endothelial Cells, Cell Line (PMID 25758670)
- the compound analog affects regulation of calcium ion transport, in Endothelial Cells, Cell Line (PMID 25758670)
- Thioctic Acid inhibits the reaction [the compound analog affects regulation of calcium ion transport], in Endothelial Cells, Cell Line (PMID 25758670)
- xestospongin C inhibits the reaction [the compound analog affects regulation of calcium ion transport], in Endothelial Cells, Cell Line (PMID 25758670)
- the compound results in increased regulation of heart rate, in Cardiovascular System (PMID 1528938)
- Acetylcysteine inhibits the reaction [the compound analog results in increased superoxide dismutase activity], in Lung, Cell Line (PMID 28108387)
- Selegiline inhibits the reaction [the compound analog results in increased superoxide dismutase activity], in Lung, Cell Line (PMID 28108387)
- the compound analog results in increased superoxide dismutase activity, in Lung, Epithelial Cells, Cell Line (PMID 23665932)
- the compound analog results in increased superoxide dismutase activity, in Lung, Cell Line (PMID 28108387)
- the compound promotes the reaction [Quinapril inhibits the reaction [Acetylcholine results in increased vasoconstriction]], in Coronary Vessels (PMID 10439882)
- the compound results in increased vasoconstriction, in Fingers (PMID 1528938)
- the compound inhibits the reaction [Acetylcholine affects vasodilation], in Forearm (PMID 12695418)
- the compound inhibits the reaction [Testosterone results in increased vasodilation], in Mammary Arteries (PMID 15613972)

Compound: Smoke (MeSH D012906)
